Text mining of the figure suggests these Homo sapiens genes: ALOX12, ALOX15B, SLC6A9

Caption: Summary and integration of the main results. Metabolomic measurements reveal an overall decrease in substrate concentration in uterine luminal fluid recovered from pregnant (Preg) compared to control cyclic (Con) cows on day 7 post oestrus. (1) Concentrations of two metabolites 12(S)-HETE and 15(S)-HETE, associated to the lipoxygenases pathway, were significantly greater in the Preg group. Transcripts for lipoxygenases were up- (ALOX12) and downregulated (ALOX15B) in the uterotubal junction of Preg animals, suggesting an endometrial origin of regulation of Lipoxygenases-derived metabolites in ULF. (2) Glycine and sarcosine were significantly lower in abundance in ULF recovered from Preg compared to Con cows. A downregulation of SLC6A9 (a Glycine transporter) transcripts was found in the Preg endometrial tissue, that was consistent with the lower Glycine concentration in ULF. Exposure to a day 7 embryo modulates the concentration of (3) phospholipids and (4) acylcarnitines concentration in ULF. We propose that metabolite composition of the ULF changes in response to a pre-hatching embryo in vivo.
Paper: The pre-hatching bovine embryo transforms the uterine luminal metabolite composition in vivo. Mariana Sponchiado, et al. Sci Rep. 2019;9:8354. PMC6555789, F9
Pathway figure: Summary and integration of the main results
